ABI3
Type: protein
Organism: Homo sapiens
Identifier: Q9P2A4
Protein name: ABI gene family member 3

Curated causal relations that act on it:
- WWP2 (NEDD4-like E3 ubiquitin-protein ligase WWP2) destabilizes ABI3 by polyubiquitination.
  Evidence (PMID 15998807; in vitro): The AIP2 E3 ligase acts as a novel negative regulator of ABA signaling by promoting ABI3 degradation. Here, we show that ABI3 is an unstable protein and that an ABI3-interacting protein (AIP2), which contains a RING motif, can polyubiquitinate ABI3 in vitro.